One subsystem of Curated model of A. baumannii ATCC 19606 (BioModels MODEL2406250008), a genome-scale metabolic model of Acinetobacter baumannii ATCC 19606 = CIP 70.34 = JCM 6841: 3 reactions and 2 genes.

1. cis-2-Chloro-4-carboxymethylenebut-2-en-1,4-olide + H2O REVERSIBLE_RXN_SIGN 2-Chloromaleylacetate cis-2-Chloro-4-carboxymethylenebut-2-en-1,4-olide + H2O, EC 3.1.1.45
   H2O + cis-2-Chloro-4-carboxymethylenebut-2-en-1,4-olide <=> 2-Chloromaleylacetate  (cytoplasm)
   Genes: PROKKA_02933

2. catechol:oxygen 1,2-oxidoreductase, EC 1.13.11.1
   Oxygen + 3,4,6-Trichlorocatechol <=> 2,3,5-Trichloro-cis,cis-muconate  (cytoplasm)
   Genes: PROKKA_02785

3. 4-carboxymethylenebut-2-en-4-olide lactonohydrolase, EC 3.1.1.45
   H2O + 2,5-Dichloro-carboxymethylenebut-2-en-4-olide <=> 2,5-Dichloro-4-oxohex-2-enedioate  (cytoplasm)
   Genes: PROKKA_02933

Subsystem: Chlorocyclohexane and chlorobenzene degradation; rn01100 Metabolic pathways; rn01120 Microbial metabolism in diverse environments